Text mining of the figure suggests these Homo sapiens genes: DECR1, TPT1, H3P1, GPER1, MERTK, H3P2

Caption: (A) Formation of fosfomycin (1) from PEP (2). (B) Conversion of (R)-2-HPP (5) to the corresponding ketone 6. (C) Conversion of (S)-1-HPP to acyl phosphonate (8). (D) Conversion of (R)-1-HPP (7) to the aldehyde product (9).
Paper: Mechanistic studies of an unprecedented enzyme-catalyzed 1,2-phosphono migration reaction. Wei-chen Chang, et al. Nature. 2013 Apr 4;496(7443):114-118. PMC3725809, F1
Pathway figure: Mechanistic studies of an unprecedented enzyme-catalyzed 1,2-phosphono migration reaction
